Organism: Homo sapiens

Regulation collected from pathway and interaction resources:
KNG1 (Kininogen-1) activates [this gene product] [CellCall, CellChatDB, CellPhoneDB, CellTalkDB, Fantom5, Guide2Pharma, HINT, HPMR, KEGG, Ramilowski2015, STRING, Wang, connectomeDB2020, iTALK, scConnect; PMID 8856107, 10422787, 8063797, 9111052, 9313952, 8735629, 34518695]
AR (Androgen receptor) regulates transcription of [this gene product] [HTRIdb; PMID 20610535]
CREB1 (Cyclic AMP-responsive element-binding protein 1) induces transcription of [this gene product] [RegNetwork, TRED, TRRUST, DoRothEA confidence A; PMID 10842322]
ETV4 (ETS translocation variant 4) induces transcription of [this gene product] [RegNetwork, TRED, TRRUST, DoRothEA confidence A; PMID 10842322]
GATA1 (Erythroid transcription factor) induces transcription of [this gene product] [TRRUST, DoRothEA confidence D; PMID 10842322]
GTF2B (Transcription initiation factor IIB) induces transcription of [this gene product] [TRRUST, DoRothEA confidence D; PMID 15705059]
HIF1A (Hypoxia-inducible factor 1-alpha) regulates transcription of [this gene product] [HTRIdb; PMID 19828020]
NFKB1 (Nuclear factor NF-kappa-B p105 subunit) induces transcription of [this gene product] [TRRUST, DoRothEA confidence D; PMID 15705059]
POU1F1 (Pituitary-specific positive transcription factor 1) induces transcription of [this gene product] [TRRUST, DoRothEA confidence D; PMID 10842322]
POU2F1 (POU domain, class 2, transcription factor 1) induces transcription of [this gene product] [RegNetwork, TRED, TRRUST, DoRothEA confidence A; PMID 10842322]
RELA (Transcription factor p65) induces transcription of [this gene product] [TRRUST, DoRothEA confidence D; PMID 15705059]
SP1 (Transcription factor Sp1) induces transcription of [this gene product] [TRRUST, DoRothEA confidence D; PMID 10842322]
TBP (TATA-box-binding protein) induces transcription of [this gene product] [ExTRI, TRRUST, DoRothEA confidence D; PMID 15705059]
YY1 (Transcriptional repressor protein YY1) induces transcription of [this gene product] [ExTRI, NTNU.Curated, TRRUST, DoRothEA confidence D; PMID 15705059]
Transcription factors without a cited paper, each induces transcription of [this gene product]: JUN [RegNetwork, TFactS, TRED, TRRD, DoRothEA confidence A]
Small molecules without a cited paper, each acts on [this gene product]: 448537 [CancerDrugsDB]

Intercellular roles and location: cell surface, extracellular, intracellular, plasma membrane, plasma membrane transmembrane, receptor, transmembrane

Target: BDKRB1
Identifier: P46663
Protein name: B1 bradykinin receptor